Caption: The p18–MEK–ERK pathway in the intracellular organelle dynamics. A schematic model of p18 function. p18 serves as a lipid raft anchor for p14–MP1–MEK1 signalling components on late endosomes. The loss of p18 function or the inhibition of MEK activity causes defects in membrane dynamics, including Rab11-mediated endosome recycling and lysosome processing. From these observations, it is suggested that the p18–MEK–ERK pathway anchored to intracellular lipid rafts takes part in controlling intracellular membrane dynamics potentially by regulating organelle interactions and/or transports along cytoskeletons. MTOC, microtubule organizing centre; PNRC, perinuclear recycling compartment.
Paper: The novel lipid raft adaptor p18 controls endosome dynamics by anchoring the MEK–ERK pathway to late endosomes. Shigeyki Nada, et al. EMBO J. 2009 Mar 4;28(5):477-489. PMC2657578, F7
Pathway figure: The p18–MEK–ERK pathway in the intracellular organelle dynamics
